Organism: Homo sapiens

Regulation collected from pathway and interaction resources:
- CNTN5 (Contactin-5) acts on [this gene product] [Cellinker, Wojtowicz2020; PMID 32822567]

Intercellular roles and location: adhesion, cell adhesion, intracellular, plasma membrane, transmembrane

Target: SPACA6
Identifier: W5XKT8
Protein name: Sperm acrosome membrane-associated protein 6